Organism: Geobacillus kaustophilus (strain HTA426)

Sub-pathway: L-leucine from 3-methyl-2-oxobutanoate
Step 1 of 4: 2-isopropylmalate synthase, gene leuA (GK2658), UniProt Q5KWJ3, EC 2.3.3.13
  3-methyl-2-oxobutanoate + acetyl-CoA + H2O = (2S)-2-isopropylmalate + CoA + H(+) [RHEA:21524]
  Cofactors: Mn(2+)
  Location: Cytoplasm
  Function: Catalyzes the condensation of the acetyl group of acetyl-CoA with 3-methyl-2-oxobutanoate (2-ketoisovalerate) to form 3-carboxy-3-hydroxy-4-methylpentanoate (2-isopropylmalate).
  Evidence for the pathway: by sequence model
Step 2 of 4: 3-isopropylmalate dehydratase large subunit, gene leuC (GK2656), UniProt Q5KWJ5, EC 4.2.1.33
  (2R,3S)-3-isopropylmalate = (2S)-2-isopropylmalate [RHEA:32287]
  Cofactors: [4Fe-4S] cluster
  Evidence for the pathway: by sequence model
Step 2 of 4: 3-isopropylmalate dehydratase small subunit, gene leuD (GK2655), UniProt Q5KWJ6, EC 4.2.1.33
  (2R,3S)-3-isopropylmalate = (2S)-2-isopropylmalate [RHEA:32287]
  Function: Catalyzes the isomerization between 2-isopropylmalate and 3-isopropylmalate, via the formation of 2-isopropylmaleate.
  Evidence for the pathway: by sequence model
Step 3 of 4: 3-isopropylmalate dehydrogenase, gene leuB (GK2657), UniProt Q5KWJ4, EC 1.1.1.85
  (2R,3S)-3-isopropylmalate + NAD(+) = 4-methyl-2-oxopentanoate + CO2 + NADH [RHEA:32271]
  Cofactors: Mg(2+), Mn(2+)
  Location: Cytoplasm
  Evidence for the pathway: by sequence model

Pathway: L-leucine biosynthesis (amino-acid biosynthesis) in Geobacillus kaustophilus (strain HTA426).
